# LuxR  regulon

Organism: Vibrio fischeri MJ11
Source: CollecTF

Activated targets (1):
- VFMJ11_A1042: site ACCTGTAGGATCGTACAGGT at NC_011186.1:1162445-1162464, Beta-gal reporter assay, EMSA, PMID 17400743

Regulator gene: B5EV73
